# hsa-miR-4803

Organism: Mus musculus
Source: miRTarBase
Content: experimentally tested microRNA to target interactions; genes are those of the organism named

Weak evidence from HITS-CLIP聽, PMID 24038734 (1):
Rapgefl1
